Planar cell polarity (PCP) proteins and spermatogenesis
Planar cell polarity (PCP) proteins and spermatogenesis. Haiqi Chen, et al. Semin Cell Dev Biol. ;59:99-109. PMC5071175, F4

Upon binding of Wnt ligands to receptors such as Frizzled (Fzd) and Ror2, multiple downstream signaling cascades are activated. Dishevelled (Dvl) serves as a cytoplasmic hub for signal transduction. Dvl binds to Daam1 to either activate RhoA directly or inhibit RhoA through Cdc42. Cofilin serves as a downstream effector of the ROCK/LIMK or ROCK/SSH pathway to cause actin rapid reorganization. Actin-binding protein profilin also works downstream of Dvl-Daam1 by binding to monomeric actin, and these profilin-actin complexes are them assembled into rapidly growing actin polymers at the barbed end (or +end) by nucleation proteins (e.g., formin). Dvl can also bind to aPKC [], the latter of which oppresses MARK2 activity via phosphorylation [], therefore stabilizing microtubule (MT) network by protecting MT-associated proteins (MAPs) from being phosphorylated by MARK2. Activation of Dvl-Rac1 signaling is independent of Dvl-RhoA which leads to changes in actin dynamics mediated throuigh effectors such as the Arp2/3 complex and the JNK signaling. Vangl2 is working in concert with Prickle and antagonizes Dvl signaling by affecting the cellular localization of Dvl. Vangl2 can also associate with Scribble and Rac1 to modulate actin cytoskeletal function. The binding of Wnt ligands to Wnt receptors can be blocked by antagonists such as sFRPs, which in turn oppresses Wnt/PCP signaling. (see text for details)

Automatic matches of the figure's words to Homo sapiens gene names (unchecked): ROR2, DAAM1, MARK2, CDC42, RAC1, RHOA
Automatic matches of the figure's words to Mus musculus gene names (unchecked): Ror2, Daam1, Mark2, Cdc42, Rac1, Rhoa
